CCL14
Organism: Homo sapiens
Protein name: C-C motif chemokine 14

Receptors in cell-cell communication lists:
- CCR1 (C-C chemokine receptor type 1): listed by CellCall (via LIANA), CellChatDB (via LIANA), CellChatDB v2, CellPhoneDB (via LIANA), CellPhoneDB v5, CellTalkDB, Cellinker (via LIANA), ConnectomeDB2025, Guide to Pharmacology (via LIANA), ICELLNET (via LIANA), ICELLNET v2, Kirouac 2010 (via LIANA), LIANA consensus, LRdb, NicheNet v1, NicheNet v2, OmniPath ligrecextra, Pavlicev 2017, Qiao 2014, Ramilowski 2015, Raredon 2019, connectomeDB2020, iTALK; CCL signalling; secreted signaling; KEGG: hsa04060; Signaling by Chemokines; ligand-receptor; Chemokine: CC; secreted ligand; literature supported; stimulation; cytokine; CCL; PMID 24218476, 22633458, 9687537, 12381680, 11085751, 9405404, 9346309, 15905581, 20483925, 9548457
- ACKR2 (Atypical chemokine receptor 2): listed by CellChatDB (via LIANA), CellChatDB v2, CellPhoneDB (via LIANA), CellPhoneDB v5, CellTalkDB, Cellinker (via LIANA), ConnectomeDB2025, ICELLNET (via LIANA), ICELLNET v2, LIANA consensus, LRdb, NicheNet v1, NicheNet v2, OmniPath ligrecextra, Pavlicev 2017, Ramilowski 2015, Raredon 2019, connectomeDB2020, iTALK; CCL signalling; secreted signaling; Signaling by Chemokines; ligand-receptor; Chemokine: CC; secreted ligand; literature supported; cytokine; CCL; PMID 26740381, 24218476, 22633458, 9660793, 9405404
- CCR5 (C-C chemokine receptor type 5): listed by CellCall (via LIANA), CellTalkDB, Cellinker (via LIANA), ConnectomeDB2025, Guide to Pharmacology (via LIANA), ICELLNET (via LIANA), ICELLNET v2, LIANA consensus, LRdb, NicheNet v1, NicheNet v2, OmniPath ligrecextra, Pavlicev 2017, Qiao 2014, Ramilowski 2015, connectomeDB2020, iTALK; Chemokine: CC; secreted ligand; literature supported; stimulation; cytokine; PMID 22633458, 11085751, 12964882, 16298345, 20483925
- CCR3 (C-C chemokine receptor type 3): listed by CellCall (via LIANA), CellPhoneDB (via LIANA), CellPhoneDB v5, CellTalkDB, Cellinker (via LIANA), ConnectomeDB2025, ICELLNET v2, LIANA consensus, LRdb, NicheNet v1, NicheNet v2, OmniPath ligrecextra, Qiao 2014, Ramilowski 2015, connectomeDB2020, iTALK; Signaling by Chemokines; ligand-receptor; Chemokine: CC; secreted ligand; literature supported; predicted; stimulation; cytokine; PMID 24218476, 22633458, 11085751, 9346309, 9548457
- ACKR1 (Atypical chemokine receptor 1): listed by CellChatDB (via LIANA), CellChatDB v2, CellTalkDB, Cellinker (via LIANA), ConnectomeDB2025, ICELLNET (via LIANA), ICELLNET v2, LIANA consensus, LRdb, NicheNet v2, Pavlicev 2017; CCL signalling; secreted signaling; Chemokine: CC; PMID 26740381, 22633458, 9405404, 15358176
- CCBP2: listed by Pavlicev 2017, Qiao 2014
- ACKR4 (Atypical chemokine receptor 4): listed by NicheNet v1; predicted